Type: protein
Organism: Homo sapiens

Targets:
1. [this protein] up-regulates the activity of B-Lymphocyte_diff (phenotype) (indirect). PMID 10203717
2. [this protein] up-regulates Differentiation (phenotype) (indirect). PMID 20861919, PMID 12130514
3. [this protein] up-regulates the activity of Lymphopoiesis (phenotype) (indirect). PMID 8079170
4. [this protein] up-regulates the activity of Monocyte_differentiation (phenotype) (indirect). PMID 8079170
5. [this protein] up-regulates Monocyte_differentiation (phenotype) (indirect). PMID 20861919
6. [this protein] up-regulates the activity of IRF8 by binding. PMID 11483597
7. [this protein] down-regulates the activity of GATA1 by binding. PMID 10364157
8. [this protein] down-regulates the activity of TAL1 by binding. PMID 16298389
9. [this protein] increases the expression of ACP5 by transcriptional regulation (indirect). PMID 11481336
10. [this protein] increases the expression of CD14 by transcriptional regulation (indirect). PMID 12393465
11. [this protein] increases the expression of EGR2 by transcriptional regulation (indirect). PMID 16923394
12. [this protein] increases the expression of FCER1A by transcriptional regulation (indirect). PMID 11971001
13. [this protein] increases the expression of FCGR1A by transcriptional regulation (indirect). PMID 12393465
14. [this protein] increases the expression of FCRL6 by transcriptional regulation (indirect). PMID 12695521
15. [this protein] increases the expression of FLI1 by transcriptional regulation (indirect). PMID 10523830
16. [this protein] increases the expression of ITGAM by transcriptional regulation (indirect). PMID 12393465
17. [this protein] increases the expression of JUN by transcriptional regulation (indirect). PMID 17041602
18. [this protein] increases the expression of MEIS1 by transcriptional regulation (indirect). PMID 26622774
19. [this protein] increases the expression of NAB2 by transcriptional regulation (indirect). PMID 16923394
20. [this protein] increases the expression of OSCAR by transcriptional regulation (indirect). PMID 16046394
21. [this protein] increases the expression of [this protein] by transcriptional regulation (indirect). PMID 15767686
22. [this protein] increases the expression of TAL2 by transcriptional regulation (indirect). PMID 24086757
23. [this protein] increases the expression of miR-146a (microRNA) by transcriptional regulation (indirect). PMID 21730352
24. [this protein] increases the expression of miR-155 (microRNA) by transcriptional regulation (indirect). PMID 25092144
25. [this protein] increases the expression of miR-338 (microRNA) by transcriptional regulation (indirect). PMID 23132946
26. [this protein] increases the expression of miR-34 (microRNA) by transcriptional regulation (indirect). PMID 21986534
27. [this protein] represses the expression of ANXA1 by transcriptional regulation (indirect). PMID 19428102
28. [this protein] represses the expression of CD68 by transcriptional regulation (indirect). PMID 12676954
29. [this protein] represses the expression of GATA2 by transcriptional regulation (indirect). PMID 12433372

Regulator: SPI1
Identifier: P17947
Protein name: Transcription factor PU.1